# ubiC, chorismate--pyruvate lyase (Escherichia coli K-12)

Lipid-related gene in the LIPID MAPS Proteome Database (LMP007560). Gene ID 948545. UniProt P26602.

Synonyms: ECK4031; JW5713; sdgG?
Summary: Chorismate pyruvate lyase catalyzes the first committed step in the biosynthesis of ubiquinone, the conversion of chorismate to 4-hydroxybenzoate . [More information is available at EcoCyc: EG11369].
Biophysicochemical Properties: Kinetic parameters: KM=29 uM for chorismate {ECO:0000269 PubMed:11825618}; pH dependence: Optimum pH is 7.5. {ECO:0000269 PubMed:11825618};
Catalytic Activity: Chorismate = 4-hydroxybenzoate + pyruvate.
Enzyme Regulation: Inhibited by 4-hydroxybenzoate, vanillate, 4- hydroxybenzaldehyde and 3-carboxymethylaminomethyl-4- hydroxybenzoic acid. {ECO:0000269 PubMed:11825618, ECO:0000269 PubMed:16343413}.
Function: Removes the pyruvyl group from chorismate, with concomitant aromatization of the ring, to provide 4- hydroxybenzoate (4HB) for the ubiquinone pathway.
Pathway: Cofactor biosynthesis; ubiquinone biosynthesis.
Similarity: Belongs to the UbiC family. {ECO:0000305}.
Subcellular Location: Cytoplasm.
Subunit: Monomer. {ECO:0000269 PubMed:11455603}.
KEGG pathways: Biosynthesis of secondary metabolites; Metabolic pathways; Ubiquinone and other terpenoid-quinone biosynthesis; Ubiquinone biosynthesis, prokaryotes, chorismate => ubiquinone
BioCyc pathways: 4-hydroxybenzoate biosynthesis II (bacteria and fungi); superpathway of chorismate metabolism; superpathway of ubiquinol-8 biosynthesis (prokaryotic); ubiquinol-8 biosynthesis (prokaryotic)
GO function: chorismate lyase activity (IDA)
GO process: pyruvate biosynthetic process (IEA); ubiquinone biosynthetic process (IMP)
GO component: cytosol (IDA)
Domains: Chorismate--pyruvate_lyase; Chorismate_lyase_/UTRA_dom